nsfa (ZFIN:ZDB-GENE-030616-37)
Organism: Danio rerio
Type: Gene Ontology causal activity model

Annotated activities:
- nsfa acts causally upstream of or within myelination of anterior lateral line nerve axons [mutant phenotype: PMID 16875686]
- nsfa acts causally upstream of or within pigment granule localization [mutant phenotype: PMID 16581508]
- nsfa acts causally upstream of or within myelination of posterior lateral line nerve axons [mutant phenotype: PMID 16875686]
- nsfa acts causally upstream of or within hypothalamus development [mutant phenotype: PMID 19549326]
- nsfa acts causally upstream of or within afferent axon development in posterior lateral line nerve [mutant phenotype: PMID 16875686]
- nsfa acts causally upstream of or within eye morphogenesis [mutant phenotype: PMID 16875686]
- nsfa acts causally upstream of or within Schwann cell development [mutant phenotype: PMID 16875686]
- nsfa acts causally upstream of or within swim bladder development [mutant phenotype: PMID 16581508]
- nsfa acts causally upstream of or within efferent axon development in posterior lateral line nerve [mutant phenotype: PMID 16875686]
- nsfa acts causally upstream of or within Schwann cell differentiation [mutant phenotype: PMID 16875686]
- nsfa acts causally upstream of or within clustering of voltage-gated sodium channels [mutant phenotype: PMID 16581508]